The Clathrin (Clathrin) Family (TC 8.A.137)

Transporter Classification Database family. Class 8: Accessory Factors Involved in Transport; subclass 8.A: Auxiliary transport proteins.

The Clathrin (Clathrin) Family Clathrin impacts Wnt/beta-catenin signaling by controlling exocytosis of transmembrane proteins including cadherins and Wnt co-receptors that together control the membrane-bound and soluble pools of beta-catenin. Clathrin is the major protein of the polyhedral coat of coated pits and vesicles. Two different adapter protein complexes link the clathrin lattice either to the plasma membrane or to the trans-Golgi network. It acts as a component of the TACC3/ch-TOG/clathrin complex, proposed to contribute to stabilization of kinetochore fibers of the mitotic spindle by acting as an inter-microtubule bridge (Royle et al. 2005, Royle and Lagnado 2006, Booth et al. 2011). The TACC3/ch-TOG/clathrin complex is required for the maintenance of kinetochore fiber tension (Cheeseman et al. 2013). It also plays a role in early autophagosome formation (Ravikumar et al. 2010).